Reaction: (9Z)-octadecenoyl-CoA + 1-octadecanoyl-sn-glycero-3-phosphoethanolamine = Phosphatidylethanolamine (18:0/18:1(9Z)) + CoA
Not balanced or not checked.
Compounds:
- (9Z)-octadecenoyl-CoA (MNXM1364155; chebi:57387), C39H64N7O17P3S, charge -4, SMILES CCCCCCCC/C=C\CCCCCCCC(=O)SCCNC(=O)CCNC(=O)[C@H](O)C(C)(C)COP(=O)([O-])OP(=O)([O-])OC[C@H]1O[C@@H](N2C=NC3=C2N=CN=C3N)[C@H](O)[C@@H]1OP(=O)([O-])[O-]
- 1-octadecanoyl-sn-glycero-3-phosphoethanolamine (MNXM722840; chebi:75036), C23H48NO7P, charge 0, SMILES CCCCCCCCCCCCCCCCCC(=O)OC[C@@H](O)COP(=O)([O-])OCC[NH3+]
- Phosphatidylethanolamine (18:0/18:1(9Z)) (MNXM146442; biggM:pe1801819Z)
- CoA (MNXM727276; chebi:57287), C21H32N7O16P3S, charge -4, SMILES CC(C)(COP(=O)([O-])OP(=O)([O-])OC[C@H]1O[C@@H](N2C=NC3=C2N=CN=C3N)[C@H](O)[C@@H]1OP(=O)([O-])[O-])[C@@H](O)C(=O)NCCC(=O)NCCS

The same reaction in each source database:
- BiGG: Coenzyme A + Phosphatidylethanolamine (18:0/18:1(9Z)) = Octadecenoyl-CoA (n-C18:1CoA) + 1-Acyl-sn-glycero-3-phosphoethanolamine (n-C18:0)

Names: 2-lysophosphatidylethanolamine O-acyl transferase (18:0/18:1(9Z))

Source identifiers: BiGG LPEAT_STC_OLE_sn2_c
MetaNetX MNXR159433
